Pathway figure: Palmitate and insulin counteract glucose-induced thioredoxin interacting protein (TXNIP) expression in insulin secreting cells via distinct mechanisms
Paper: Palmitate and insulin counteract glucose-induced thioredoxin interacting protein (TXNIP) expression in insulin secreting cells via distinct mechanisms. Madhura Panse, et al. PLoS One. 2018;13(5):e0198016. PMC5973613, Fig 7
Text mining of the figure suggests these Homo sapiens genes: FFAR1, TXNIP, IGF1R

Caption: Transcription of TXNIP is under the control of a protein complex consisting of ChREBP (carbohydrate-responsive element-binding protein) and MondoA as well as the histone acetyltransferase P300. ChREBP is negatively regulated by AMPK. Consequently, stimulation of AMPK by AICAR inhibits ChREBP and TXNIP expression, while inhibition of AMPK by glucose and BML-275 activates ChREBP and increases TXNIP mRNA levels. Histone deacetylase 1 (HDAC1), counteracts P300-mediated histone acetylation, and is involved in insulin-mediated downregulation of TXNIP expression. Thus, inhibition of PI3K, AKT or HDAC1/3 increases TXNIP mRNA levels. Fatty acids-mediated stimulation of insulin secretion occurs via FFAR1/GPR40, a signalling pathway not involved in regulation of TXNIP expression. Fatty acids activate AMPK and have an additional effect on TXNIP mRNA levels. Fatty acids counteract glucose-induced TXNIP expression and ROS elevation, events which do not impede the ER strees-associated lipotoxic effect.
